Caption: The transcription factor (TF) gene A is transcribed and translated into the TF protein product that in turn is converted to the active end-product. The end-product (or its oligomer as in case of lacI repressor negative-feedback-only system that was constructed in reference ) is the key molecule that locates the respective cis-regulatory elements associated with the promoter of TF gene A through a combination of one-dimensional (1D) and three-dimensional (3D) routes as that of typical site-specific DNA-protein interactions. Here either monomers of the end-product directly assemble at the corresponding regulatory elements in a combinatorial manner (I) or the fully-formed complex of na-mer binds with the respective regulatory sites (II). Assembly of combinatorial TF molecules results in the looping of DNA segment that is present in between the promoter and cis-regulatory elements. ARPC is the assembled repressor-promoter complex that in turn results in down-regulation. Our analysis shows that out of these two competing pathways, the pathway I is the most probable one since it takes shortest time. The corresponding set of differential equations is given in Eqs (4–5). This system is well characterized by parameters of Group I, II and III. Group I consists of parameters whereas Group II consists of equilibrium parameters and Group III consists of ordinary type perturbation parameters . Most of the earlier studies assumed zero values to Group II parameters apart from assuming zero for that controls the promoter state dynamics. Blue colored spheres are the dimers of lac repressor. Here a.a denotes amino acids and n.a denotes nucleotides.
Paper: Theory on the Dynamics of Oscillatory Loops in the Transcription Factor Networks. Rajamanickam Murugan. PLoS One. 2014;9(8):e104328. PMC4128676, F1
Pathway figure: Theory on the Dynamics of Oscillatory Loops in the Transcription Factor Networks
